EC 1.4.3.4: monoamine oxidase (BRENDA) (part 14 of 32)

Inhibitors (-) (continued):
- ZnSO4 (1 mM, 10% inhibition, monoamine oxidase B; 1 mM, 85% inhibition with serotonin as substrate, competitive, reversible, monoamine oxidase A); Macaca fuscata [Egashira 2003]
- ZnSO4 (1 mM, about 20% inhibition, monoamine oxidase A); Oryctolagus cuniculus, Rattus norvegicus [Egashira 2003]

Ki:
- inhibition kinetics; Homo sapiens, Papio anubis [Strydom 2010]
- inhibition kinetics and specificity, overview; Todarodes pacificus [Yagodina 2009]
- inhibition kinetics, overview; Homo sapiens [Upadhyay 2009]
- kinetic constants for pure hMAO-B oxidising different substrates in the presence of reversible competitive inhibitors or reversible non-competitive/mixed inhibitors; Homo sapiens [Ramsay 2011]
- sigmoidal doseresponse curve of the initial rates of oxidation of MMTP versus the logarithm of concentration of inhibiton; Papio sp. [Prins 2009]
- values for inhibition of isozyme MAO-A by acetylcholine are higher than those for isozyme MAO-B; Rattus norvegicus [Osman 2008]
- 0.00000128 mM for Clorgyline (pH and temperature not specified in the publication); Homo sapiens [Ahmad 2018]
- 0.0000015 mM for 5-(4-chlorophenyl)-3-(4-methylphenyl)-4,5-dihydro-1H-pyrazole-1-carbothioamide (pH 7.4, 38°C, MAO-B); Bos taurus [Chimenti 2005]
- 0.0000017 mM for (R)-N-(alpha-cyclohexylethyl),N-methyl-1H-pyrrole-2-carboxamide (pH 7.4, 38°C); Bos taurus [La Regina 2007]
- 0.0000022-0.0000045 mM for KW-6002 (MAO-B); Homo sapiens [Petzer 2009]
- 0.0000026 mM for Azure Blue (pH and temperature not specified in the publication); Homo sapiens [Ramsay 2018]
- 0.00000274 mM for 5,7-diethyl-3-methyl-2-[(1E,3E)-4-phenylbuta-1,3-dien-1-yl]-3H-imidazo[4,5-c]pyridine-4,6(5H,7H)-dione (MAO-B); Homo sapiens [Petzer 2009]
- 0.000004 mM for 5-(2-furyl)-3-(4-methylphenyl)-4,5-dihydro-1H-pyrazole-1-carbothioamide (pH 7.4, 38°C, MAO-A); Bos taurus [Chimenti 2005]
- 0.000004 mM for methylene blue (at 25°C in 50 mM potassium phosphate, pH 7.4); Danio rerio [Aldeco 2011]
- 0.000005 mM for harmine (pH and temperature not specified in the publication); Homo sapiens [Ramsay 2018]
- 0.000006 mM for 3,5-bis(4-methylphenyl)-4,5-dihydro-1H-pyrazole-1-carbothioamide (pH 7.4, 38°C, MAO-A); Bos taurus [Chimenti 2005]
- 0.000006 mM for 5-(4-chlorophenyl)-3-(2-thienyl)-4,5-dihydro-1H-pyrazole-1-carbothioamide (pH 7.4, 38°C, MAO-B); Bos taurus [Chimenti 2005]
- 0.000006 mM for 5-(4-chlorophenyl)-3-(4-fluorophenyl)-4,5-dihydro-1H-pyrazole-1-carbothioamide (pH 7.4, 38°C, MAO-A); Bos taurus [Chimenti 2005]
- 0.000007 mM for 3-(4-fluorophenyl)-5-(4-methylphenyl)-4,5-dihydro-1H-pyrazole-1-carbothioamide (pH 7.4, 38°C, MAO-A); Bos taurus [Chimenti 2005]
- 0.000007 mM for N-(2-phenylethyl),N-methyl-1H-pyrrole-2-carboxamide (pH 7.4, 38°C); Bos taurus [La Regina 2007]
- 0.000008 mM for 3-(4-fluorophenyl)-5-(2-furyl)-4,5-dihydro-1H-pyrazole-1-carbothioamide (pH 7.4, 38°C, MAO-A); Bos taurus [Chimenti 2005]
- 0.0000087 mM for Deprenyl (pH and temperature not specified in the publication); Homo sapiens [Ahmad 2018]
- 0.000009 mM for tetrindole (pH and temperature not specified in the publication); Homo sapiens [Ramsay 2018]
- 0.00001 mM for (R,S)-N-methyl,N-(alpha-phenylethyl)-1H-pyrrole- 2-carboxamide (pH 7.4, 38°C); Bos taurus [La Regina 2007]
- 0.00001 mM for 3,5-bis(4-methylphenyl)-4,5-dihydro-1H-pyrazole-1-carbothioamide (pH 7.4, 38°C, MAO-B); Bos taurus [Chimenti 2005]
- 0.00001 mM for 5-(4-methylphenyl)-3-(2-thienyl)-4,5-dihydro-1H-pyrazole-1-carbothioamide (pH 7.4, 38°C, MAO-B); Bos taurus [Chimenti 2005]
- 0.000011 mM for p-(propylthio)-phenylisopropylamine (pH 7.5, MAO-A incorporated into phospholipid nanodisks); Homo sapiens [Cruz 2007]
- 0.000012 mM for Clorgyline (isoform MAO A, at pH 7.4 and 37°C); Homo sapiens [Bonaiuto 2013]
- 0.000017 mM for N-(3'-chlorophenyl)-4-oxo-4H-chromene-3-carboxamide (pH 7.5, 25°C); Homo sapiens [Reis 2018]
- 0.00002 mM for (R)-N-(alpha-cyclohexylethyl)-N-methyl,N-(pyrrol-2-ylmethyl)-amine (pH 7.4, 38°C); Bos taurus [La Regina 2007]
- 0.00002 mM for (S)-N-(alpha-cyclohexylethyl),N-methyl-1H-pyrrole-2-carboxamide (pH 7.4, 38°C); Bos taurus [La Regina 2007]
- 0.00002 mM for 5-(2-furyl)-3-(2-thienyl)-4,5-dihydro-1H-pyrazole-1-carbothioamide (pH 7.4, 38°C, MAO-B); Bos taurus [Chimenti 2005]
- 0.00002 mM for N-(2-benzyl),N-(1-methylpyrrol-2-ylmethyl)amine (pH 7.4, 38°C); Bos taurus [La Regina 2007]
- 0.00002 mM for N-(2-phenylethyl),N-(pyrrol-2-ylmethyl)amine (pH 7.4, 38°C); Bos taurus [La Regina 2007]
- 0.00002 mM for N-methyl,N-(benzyl),N-(pyrrol-2-ylmethyl)amine (pH 7.4, 38°C); Bos taurus [La Regina 2007]
- 0.000021 mM for safinamide (mutant enzyme I199A, at 25°C in 50 mM phosphate buffer (pH 7.5)); Homo sapiens [Milczek 2011]
- 0.000023 mM for 8-[(3-bromobenzyl)oxy]-1,3,7-trimethyl-3,7-dihydro-1H-purine-2,6-dione (pH not specified in the publication, temperature not specified in the publication, MAO-A); Homo sapiens [Strydom 2010]
- 0.000024 mM for N-(2-benzyl),N-(1-methylpyrrol-2-ylmethyl)amine (pH 7.4, 38°C); Bos taurus [La Regina 2007]
- 0.000026 mM for methylene blue (at pH 7.5 and 25°C); Rattus norvegicus [Wang 2011]
- 0.000027 mM for 3,5-di-2-thienyl-4,5-dihydro-1H-pyrazole-1-carbothioamide (pH 7.4, 38°C, MAO-A); Bos taurus [Chimenti 2005]
- 0.000027 mM for methylene blue (pH and temperature not specified in the publication); Homo sapiens [Ramsay 2018]
- 0.000028 mM for mofegiline (MAO B); Homo sapiens [Milczek 2008]
- 0.00003 mM for (R)-N-(alpha-cyclohexylethyl),N-methyl-1H-pyrrole-2-carboxamide (pH 7.4, 38°C); Bos taurus [La Regina 2007]
- 0.00003 mM for 3,4-dichloro-N-(2-methyl-1H-indol-5-yl)benzamide (pH 7.4, 37°C, MAO-B); Homo sapiens [Prins 2010]
- 0.00003 mM for p-(propylthio)-phenylisopropylamine (pH 7.5, detergent solubilized MAO-A); Homo sapiens [Cruz 2007]
- 0.00003-0.000081 mM for (E)-8-(3-chlorostyryl)caffeine (MAO-B); Homo sapiens [Petzer 2009]
- 0.000031 mM for 5-(4-chlorophenyl)-3-(4-methylphenyl)-4,5-dihydro-1H-pyrazole-1-carbothioamide (pH 7.4, 38°C, MAO-A); Bos taurus [Chimenti 2005]
- 0.000031 mM for N-(3'-fluorophenyl)-4-oxo-4H-chromene-3-carboxamide (pH 7.5, 25°C); Homo sapiens [Reis 2018]
- 0.000032 mM for 5-fluoro-alpha-methyltryptamine; Mus musculus [Nakagawasai 2004]
- 0.000034 mM for (4Z)-1-benzyl-4-[(2E)-[(2-bromophenyl)methylidene]hydrazinylidene]-3,4-dihydro-2lambda6,1-benzothiazine-2,2(1H)-dione (pH and temperature not specified in the publication); Homo sapiens [Ahmad 2018]
- 0.000036 mM for (E)-8-(3,4-dichlorostyryl)caffeine; Papio hamadryas [van den Berg 2007]
- 0.000036 mM for 8-[(3-chlorobenzyl)oxy]-1,3,7-trimethyl-3,7-dihydro-1H-purine-2,6-dione (pH not specified in the publication, temperature not specified in the publication, MAO-A); Homo sapiens [Strydom 2010]
- 0.000038 mM for 2-(4'-benzyloxyphenyl)thiomorpholine oxalate (pH 7.4, 37°C, MAO-B); Homo sapiens [Luehr 2010]
- 0.00004 mM for N-(3-phenylpropyl),N-methyl-1H-pyrrole-2-carboxamide (pH 7.4, 38°C); Bos taurus [La Regina 2007]
- 0.00004 mM for pheniprazine (in presence of 3 mM KCN); Rattus norvegicus [Ramadan 2007]
- 0.000041 mM for 5-(4-chlorophenyl)-3-(2-thienyl)-4,5-dihydro-1H-pyrazole-1-carbothioamide (pH 7.4, 38°C, MAO-A); Bos taurus [Chimenti 2005]
- 0.000048 mM for 2-(4'-benzyloxyphenyl)thiomorpholin-5-one (pH 7.4, 37°C, MAO-B); Homo sapiens [Luehr 2010]
- 0.00005 mM for 3,5-di-2-thienyl-4,5-dihydro-1H-pyrazole-1-carbothioamide (pH 7.4, 38°C, MAO-B); Bos taurus [Chimenti 2005]
- 0.00005 mM for 3-(4-fluorophenyl)-5-(4-methylphenyl)-4,5-dihydro-1H-pyrazole-1-carbothioamide (pH 7.4, 38°C, MAO-B); Bos taurus [Chimenti 2005]
- 0.00005 mM for 5-(2-furyl)-3-(2-thienyl)-4,5-dihydro-1H-pyrazole-1-carbothioamide (pH 7.4, 38°C, MAO-A); Bos taurus [Chimenti 2005]
- 0.00005 mM for 5-(4-methylphenyl)-3-(2-thienyl)-4,5-dihydro-1H-pyrazole-1-carbothioamide (pH 7.4, 38°C, MAO-A); Bos taurus [Chimenti 2005]
- 0.00005 mM for N-methyl,N-(2-phenylethyl),N-(pyrrol-2-ylmethyl)amine (pH 7.4, 38°C); Bos taurus [La Regina 2007]
- 0.00005 mM for N-methyl,N-(3-phenylpropyl),N-(pyrrol-2-ylmethyl)amine (pH 7.4, 38°C); Bos taurus [La Regina 2007]
- 0.00005 mM for pheniprazine (in presence of 2 mM KCN); Rattus norvegicus [Ramadan 2007]
- 0.000051 mM for 1,3,7-trimethyl-8-([3-(trifluoromethyl)benzyl]oxy)-3,7-dihydro-1H-purine-2,6-dione (pH not specified in the publication, temperature not specified in the publication, MAO-A); Homo sapiens [Strydom 2010]
- 0.000054 mM for (4Z)-1-benzyl-4-[(2E)-[(4-bromophenyl)methylidene]hydrazinylidene]-3,4-dihydro-2lambda6,1-benzothiazine-2,2(1H)-dione (pH and temperature not specified in the publication); Homo sapiens [Ahmad 2018]
- 0.000054 mM for Clorgyline (pH 7.4, 38°C); Bos taurus [La Regina 2007]
- 0.000055 mM for N-(3',4'-dimethylphenyl)-4-oxo-4H-chromene-3-carboxamide (pH 7.5, 25°C); Homo sapiens [Reis 2018]
- 0.000055 mM for N-(4-phenylbutyl)-1H-pyrrole-2-carboxamide (pH 7.4, 38°C); Bos taurus [La Regina 2007]
- 0.000055 mM for selegiline (isoform MAO B, at pH 7.4 and 37°C); Homo sapiens [Bonaiuto 2013]
- 0.00005554 mM for harman (pH 7.4, 37°C, monoamine oxidase A); Homo sapiens [Herraiz 2005]
- 0.000058 mM for (4Z)-4-[(2E)-[1-(2-aminophenyl)ethylidene]hydrazinylidene]-1-benzyl-3,4-dihydro-2lambda6,1-benzothiazine-2,2(1H)-dione (pH and temperature not specified in the publication); Homo sapiens [Ahmad 2018]
- 0.000062 mM for (4Z)-1-benzyl-4-[(2E)-[(2-hydroxy-3-methoxyphenyl)methylidene]hydrazinylidene]-3,4-dihydro-2lambda6,1-benzothiazine-2,2(1H)-dione (pH and temperature not specified in the publication); Homo sapiens [Ahmad 2018]
- 0.000062 mM for (4Z)-1-benzyl-4-[(2E)-[1-(2,4-dichlorophenyl)ethylidene]hydrazinylidene]-3,4-dihydro-2lambda6,1-benzothiazine-2,2(1H)-dione (pH and temperature not specified in the publication); Homo sapiens [Ahmad 2018]
- 0.00006285 mM for (4Z)-1-benzyl-4-[(2E)-[(4-chlorophenyl)methylidene]hydrazinylidene]-3,4-dihydro-2lambda6,1-benzothiazine-2,2(1H)-dione (pH and temperature not specified in the publication); Homo sapiens [Ahmad 2018]
- 0.000065 mM for 1,3,7-trimethyl-8-([3-(trifluoromethyl)benzyl]oxy)-3,7-dihydro-1H-purine-2,6-dione (pH not specified in the publication, temperature not specified in the publication, MAO-B); Papio anubis [Strydom 2010]
- 0.000065 mM for 8-[(3-bromobenzyl)oxy]-1,3,7-trimethyl-3,7-dihydro-1H-purine-2,6-dione (pH not specified in the publication, temperature not specified in the publication, MAO-B); Papio anubis [Strydom 2010]
- 0.000066 mM for (4Z)-1-benzyl-4-[(2E)-[(4-bromophenyl)methylidene]hydrazinylidene]-3,4-dihydro-2lambda6,1-benzothiazine-2,2(1H)-dione (pH and temperature not specified in the publication); Homo sapiens [Ahmad 2018]
- 0.000068 mM for 2-(4'-butoxyphenyl)thiomorpholine oxalate (pH 7.4, 37°C, MAO-B); Homo sapiens [Luehr 2010]
- 0.000069 mM for 8-[(3-chlorobenzyl)oxy]-1,3,7-trimethyl-3,7-dihydro-1H-purine-2,6-dione (pH not specified in the publication, temperature not specified in the publication, MAO-B); Papio anubis [Strydom 2010]
- 0.00007142 mM for (4Z)-1-benzyl-4-[(2E)-benzylidenehydrazinylidene]-3,4-dihydro-2lambda6,1-benzothiazine-2,2(1H)-dione (pH and temperature not specified in the publication); Homo sapiens [Ahmad 2018]
- 0.000074 mM for 2-(4'-benzyloxyphenyl)thiomorpholin-5-one (pH 7.5, 25°C, MAO-B); Rattus norvegicus [Luehr 2010]
- 0.00008 mM for (4Z)-1-benzyl-4-[(2E)-[(4-chlorophenyl)methylidene]hydrazinylidene]-3,4-dihydro-2lambda6,1-benzothiazine-2,2(1H)-dione (pH and temperature not specified in the publication); Homo sapiens [Ahmad 2018]
- 0.00008 mM for pheniprazine (in presence of 0.0125 mM KCN); Bos taurus [Ramadan 2007]
- 0.000083 mM for (E)-8-(3-bromostyryl)caffeine; Papio hamadryas [van den Berg 2007]
- 0.00009 mM for N-(4-phenylbutyl),N-methyl 1H-pyrrole-2-carboxamide (pH 7.4, 38°C); Bos taurus [La Regina 2007]
- 0.00009 mM for pheniprazine (in presence of 0.01 mM KCN); Bos taurus [Ramadan 2007]
- 0.000094-0.00286 mM for (E)-8-styrylcaffeine (MAO-B); Homo sapiens [Petzer 2009]
- 0.0001 mM for (R,S)-N-methyl,N-(alpha-phenylethyl),N-(pyrrol-2-ylmethyl)-amine (pH 7.4, 38°C); Bos taurus [La Regina 2007]
- 0.0001 mM for 7-(3-chlorobenzyloxy)-4-(methylamino)methylcoumarin (25°C, pH 7.5); Homo sapiens [Binda 2007]
- 0.0001 mM for N-methyl,N-(3-phenylbutyl),N-(pyrrol-2-ylmethyl)amine (pH 7.4, 38°C); Bos taurus [La Regina 2007]
- 0.000102 mM for 5-nitroindazole (pH 7.4, 37°C, MAO-B); Homo sapiens [BRENDA reference 712076]
- 0.000104 mM for 2-[(1E,3E)-4-(3-chlorophenyl)buta-1,3-dien-1-yl]-3,5,7-trimethyl-3H-imidazo[4,5-c]pyridine-4,6(5H,7H)-dione (MAO-B); Homo sapiens [Petzer 2009]
- 0.00012 mM for N-(2-phenylethyl),N-methyl-1H-pyrrole-2-carboxamide (pH 7.4, 38°C); Bos taurus [La Regina 2007]
- 0.000126 mM for (4Z)-1-benzyl-4-[(2E)-[(4-methylphenyl)methylidene]hydrazinylidene]-3,4-dihydro-2lambda6,1-benzothiazine-2,2(1H)-dione (pH and temperature not specified in the publication); Homo sapiens [Ahmad 2018]
- 0.000128 mM for (E)-8-(3-chlorostyryl)caffeine (with 1-methyl-4-(1-methylpyrrol-2-yl)1,2,3,6-tetrahydropyridine as substrate); Papio hamadryas [Vlok 2006]
- 0.000128 mM for harman (pH 7.2, 30°C, wild-type enzyme); Homo sapiens [Vintem 2005]
- 0.00013 mM for 1-(4-propoxyphenyl)-2-aminopropane (MAO-A); Rattus norvegicus [Vilches-Herrera 2009]
- 0.00013 mM for 2-(4'-benzyloxyphenyl)thiomorpholine oxalate (pH 7.5, 25°C, MAO-B); Rattus norvegicus [Luehr 2010]
- 0.00013 mM for 2-(4'-propoxyphenyl)thiomorpholine oxalate (pH 7.4, 37°C, MAO-B); Homo sapiens [Luehr 2010]
- 0.00013 mM for harman (pH 7.2, 30°C, mutant enzyme C374A); Homo sapiens [Vintem 2005]
- 0.000131 mM for (4Z)-1-benzyl-4-[(2E)-[(3-hydroxyphenyl)methylidene]hydrazinylidene]-3,4-dihydro-2lambda6,1-benzothiazine-2,2(1H)-dione (pH and temperature not specified in the publication); Homo sapiens [Ahmad 2018]
- 0.000133 mM for (E)-8-(3-trifluoromethylstyryl)caffeine (with 1-methyl-4-(1-methylpyrrol-2-yl)1,2,3,6-tetrahydropyridine as substrate); Papio hamadryas [Vlok 2006]
- 0.000138 mM for (4Z)-1-benzyl-4-[(2E)-[(4-hydroxy-3-methoxyphenyl)methylidene]hydrazinylidene]-3,4-dihydro-2lambda6,1-benzothiazine-2,2(1H)-dione (pH and temperature not specified in the publication); Homo sapiens [Ahmad 2018]
- 0.00014 mM for (4Z)-1-benzyl-4-[(2E)-[(4-hydroxyphenyl)methylidene]hydrazinylidene]-3,4-dihydro-2lambda6,1-benzothiazine-2,2(1H)-dione (pH and temperature not specified in the publication); Homo sapiens [Ahmad 2018]
- 0.00014 mM for 1,3,7-trimethyl-8-[(3-methylbenzyl)oxy]-3,7-dihydro-1H-purine-2,6-dione (pH not specified in the publication, temperature not specified in the publication, MAO-B); Homo sapiens [Strydom 2010]
- 0.000143 mM for methylene blue (mutant enzyme I199A/Y326A, at 25°C in 50 mM phosphate buffer (pH 7.5)); Homo sapiens [Milczek 2011]
- 0.000148 mM for (E)-8-(3-chlorostyryl)caffeine (with benzylamine as substrate); Papio hamadryas [Vlok 2006]
- 0.000149-0.000153 mM for 3,5,7-trimethyl-2-[(1E,3E)-4-phenylbuta-1,3-dien-1-yl]-3H-imidazo[4,5-c]pyridine-4,6(5H,7H)-dione (MAO-B); Homo sapiens [Petzer 2009]
- 0.00015 mM for N-methyl,N-(benzyl),N-(1-methylpyrrol-2-ylmethyl)amine (pH 7.4, 38°C); Bos taurus [La Regina 2007]
- 0.000154 mM for (4Z)-1-benzyl-4-[(2E)-[1-(pyridin-2-yl)ethylidene]hydrazinylidene]-3,4-dihydro-2lambda6,1-benzothiazine-2,2(1H)-dione (pH and temperature not specified in the publication); Homo sapiens [Ahmad 2018]
- 0.00016 mM for (5R)-3-[3-fluoro-4-(4-pyrazin-2-ylpiperazin-1-yl)phenyl]-5-(hydroxymethyl)-1,3-oxazolidin-2-one (pH 7.2, 30°C); Homo sapiens [Jones 2005]
- 0.00016 mM for 2-(4'-butoxyphenyl)thiomorpholin-5-one (pH 7.5, 25°C, MAO-B); Rattus norvegicus [Luehr 2010]
- 0.00017 mM for 5-(2-furyl)-3-(4-methylphenyl)-4,5-dihydro-1H-pyrazole-1-carbothioamide (pH 7.4, 38°C, MAO-B); Bos taurus [Chimenti 2005]
- 0.00018 mM for (6-methoxy-2-naphthyl)-2-aminopropane (MAO-A); Rattus norvegicus [Vilches-Herrera 2009]
- 0.00018 mM for 1,3,7-trimethyl-8-[(3-methylbenzyl)oxy]-3,7-dihydro-1H-purine-2,6-dione (pH not specified in the publication, temperature not specified in the publication, MAO-A); Homo sapiens [Strydom 2010]
- 0.00018 mM for 8-[(3-fluorobenzyl)oxy]-1,3,7-trimethyl-3,7-dihydro-1H-purine-2,6-dione (pH not specified in the publication, temperature not specified in the publication, MAO-A); Homo sapiens [Strydom 2010]
- 0.00019 mM for (E)-3-chlorocinnamic acid 2-oxo-2,3-dihydro-benzofuran-5-yl ester (pH 7.4, 37°C, MAO-B); Homo sapiens [Prins 2010]
- 0.0002 mM for 8-(3-chlorostyryl)caffeine (monoamine oxidase B); Homo sapiens, Mus musculus [Hubalek 2005]
- 0.000214 mM for methylene blue (mutant enzyme I199A, at 25°C in 50 mM phosphate buffer (pH 7.5)); Homo sapiens [Milczek 2011]
- 0.00022 mM for (2E)-1-(4-methoxyphenyl)-3-[4-(trifluoromethyl)phenyl]prop-2-en-1-one (at pH 7.4 and 37°C); Homo sapiens [Mathew 2015]
- 0.00022 mM for 1-(4-ethoxyphenyl)-2-aminopropane (MAO-A); Rattus norvegicus [Vilches-Herrera 2009]
- 0.000222 mM for (4Z)-1-benzyl-4-[(2E)-[(3-hydroxyphenyl)methylidene]hydrazinylidene]-3,4-dihydro-2lambda6,1-benzothiazine-2,2(1H)-dione (pH and temperature not specified in the publication); Homo sapiens [Ahmad 2018]
- 0.00023 mM for 8-[(3-chlorobenzyl)oxy]-1,3,7-trimethyl-3,7-dihydro-1H-purine-2,6-dione (pH not specified in the publication, temperature not specified in the publication, MAO-B); Homo sapiens [Strydom 2010]
- 0.00023 mM for N-propargyl-1H-pyrrole-2-carboxamide (pH 7.4, 38°C); Bos taurus [La Regina 2007]
- 0.000239 mM for (E)-8-(3,5-ditrifluoromethylstyryl)caffeine; Papio hamadryas [van den Berg 2007]
- 0.000245 mM for (E)-8-(4-trifluoromethylstyryl)caffeine (with 1-methyl-4-(1-methylpyrrol-2-yl)1,2,3,6-tetrahydropyridine as substrate); Papio hamadryas [Vlok 2006]
- 0.00025 mM for 1-(4-methoxy-phenyl)-2-aminopropane (MAO-A); Rattus norvegicus [Vilches-Herrera 2009]
- 0.00025 mM for 1-(4-methylthiophenyl)-2-aminopropane (MAO-A); Rattus norvegicus [Vilches-Herrera 2009]
- 0.00025 mM for N-benzyl-1H-pyrrole-2-carboxamide (pH 7.4, 38°C); Bos taurus [La Regina 2007]
- 0.00025 mM for pheniprazine (in presence of 0.007 mM KCN); Bos taurus [Ramadan 2007]
- 0.00026 mM for (E)-8-(4-chlorostyryl)caffeine (with 1-methyl-4-(1-methylpyrrol-2-yl)1,2,3,6-tetrahydropyridine as substrate); Papio hamadryas [Vlok 2006]
- 0.00026 mM for (R)-N-(alpha-cyclohexylethyl)-1H-pyrrole-2-carboxamide (pH 7.4, 38°C); Bos taurus [La Regina 2007]
- 0.00027 mM for (2E)-3-(4-fluorophenyl)-1-(4-methoxyphenyl)prop-2-en-1-one (at pH 7.4 and 37°C); Homo sapiens [Mathew 2015]
- 0.00027 mM for 2-(4'-butoxyphenyl)thiomorpholine oxalate (pH 7.5, 25°C, MAO-B); Rattus norvegicus [Luehr 2010]
- 0.00027 mM for 8-(3-chloro)styrylcaffeine (wild type isoform MAO B, at 25°C in 50 mM phosphate buffer (pH 7.5)); Homo sapiens [Milczek 2011]
- 0.00028 mM for (2E)-3-(2-fluorophenyl)-1-(4-methoxyphenyl)prop-2-en-1-one (at pH 7.4 and 37°C); Homo sapiens [Mathew 2015]
- 0.000284 mM for (4Z)-1-benzyl-4-[(2E)-[1-(4-fluorophenyl)ethylidene]hydrazinylidene]-3,4-dihydro-2lambda6,1-benzothiazine-2,2(1H)-dione (pH and temperature not specified in the publication); Homo sapiens [Ahmad 2018]
- 0.00029 mM for pheniprazine (in presence of 1 mM KCN); Rattus norvegicus [Ramadan 2007]
- 0.000293 mM for (4Z)-1-benzyl-4-[(2E)-benzylidenehydrazinylidene]-3,4-dihydro-2lambda6,1-benzothiazine-2,2(1H)-dione (pH and temperature not specified in the publication); Homo sapiens [Ahmad 2018]
- 0.0003 mM for N-(propargyl),N-(pyrrol-2-ylmethyl)amine (pH 7.4, 38°C); Bos taurus [La Regina 2007]
- 0.000306 mM for (4Z)-1-benzyl-4-[(2E)-[1-(4-chlorophenyl)ethylidene]hydrazinylidene]-3,4-dihydro-2lambda6,1-benzothiazine-2,2(1H)-dione (pH and temperature not specified in the publication); Homo sapiens [Ahmad 2018]
- 0.00031 mM for (E)-5-styrylisatin (inhibition of MAO-B); Homo sapiens [Van der Walt 2009]
- 0.00031 mM for 8-[(3-fluorobenzyl)oxy]-1,3,7-trimethyl-3,7-dihydro-1H-purine-2,6-dione (pH not specified in the publication, temperature not specified in the publication, MAO-B); Papio anubis [Strydom 2010]
- 0.00032 mM for 1-(4-butoxyphenyl)-2-aminopropane (MAO-A); Rattus norvegicus [Vilches-Herrera 2009]
- 0.00033 mM for (S)-N-(alpha-cyclohexylethyl)-1H-pyrrole-2-carboxamide (pH 7.4, 38°C); Bos taurus [La Regina 2007]
- 0.00033 mM for 3-chloro-N-(2-methyl-1H-indol-5-yl)benzamide (pH 7.4, 37°C, MAO-B); Homo sapiens [Prins 2010]
- 0.00033 mM for 8-[(3-bromobenzyl)oxy]-1,3,7-trimethyl-3,7-dihydro-1H-purine-2,6-dione (pH not specified in the publication, temperature not specified in the publication, MAO-B); Homo sapiens [Strydom 2010]
- 0.00034 mM for (5R)-3-[4-(4-bromo-1H-imidazol-1-yl)-3-fluorophenyl]-5-(hydroxymethyl)-1,3-oxazolidin-2-one (pH 7.2, 30°C); Homo sapiens [Jones 2005]
- 0.00034 mM for 8-[(3-methoxybenzyl)oxy]-1,3,7-trimethyl-3,7-dihydro-1H-purine-2,6-dione (pH not specified in the publication, temperature not specified in the publication, MAO-A); Homo sapiens [Strydom 2010]
- 0.00035 mM for (2E)-3-(3-fluorophenyl)-1-(4-methoxyphenyl)prop-2-en-1-one (at pH 7.4 and 37°C); Homo sapiens [Mathew 2015]
- 0.00035 mM for N-(benzyl),N-(pyrrol-2-ylmethyl)amine (pH 7.4, 38°C); Bos taurus [La Regina 2007]
- 0.00035 mM for selegiline (at pH 7.4 and 37°C); Homo sapiens [Mathew 2015]
- 0.00036 mM for (2E)-1-(4-methoxyphenyl)-3-[2-(trifluoromethyl)phenyl]prop-2-en-1-one (at pH 7.4 and 37°C); Homo sapiens [Mathew 2015]
- 0.00036 mM for (4Z)-1-benzyl-4-[(2E)-[(2-hydroxy-3-methoxyphenyl)methylidene]hydrazinylidene]-3,4-dihydro-2lambda6,1-benzothiazine-2,2(1H)-dione (pH and temperature not specified in the publication); Homo sapiens [Ahmad 2018]
- 0.000367 mM for (E)-8-(4-methylstyryl)caffeine (with 1-methyl-4-(1-methylpyrrol-2-yl)1,2,3,6-tetrahydropyridine as substrate); Papio hamadryas [Vlok 2006]
- 0.00037 mM for 3-(4-fluorophenyl)-5-(2-furyl)-4,5-dihydro-1H-pyrazole-1-carbothioamide (pH 7.4, 38°C, MAO-B); Bos taurus [Chimenti 2005]
- 0.00037 mM for 8-[(3-fluorobenzyl)oxy]-1,3,7-trimethyl-3,7-dihydro-1H-purine-2,6-dione (pH not specified in the publication, temperature not specified in the publication, MAO-B); Homo sapiens [Strydom 2010]
- 0.00038 mM for (4Z)-1-benzyl-4-[(2E)-[(4-nitrophenyl)methylidene]hydrazinylidene]-3,4-dihydro-2lambda6,1-benzothiazine-2,2(1H)-dione (pH and temperature not specified in the publication); Homo sapiens [Ahmad 2018]
- 0.0004 mM for 1,3,7-trimethyl-8-[(3-methylbenzyl)oxy]-3,7-dihydro-1H-purine-2,6-dione (pH not specified in the publication, temperature not specified in the publication, MAO-B); Papio anubis [Strydom 2010]
- 0.0004 mM for 7-(3-chlorobenzyloxy)-4-carboxaldehydecoumarin (25°C, pH 7.5); Homo sapiens [Binda 2007]
- 0.0004 mM for N-phenyl-1H-pyrrole-2-carboxamide (pH 7.4, 38°C); Bos taurus [La Regina 2007]
- 0.000401 mM for (E)-3-(4-methoxybenzylidene)-7-(6-(1,2,3,4-tetrahydroacridin-9-ylamino)hexyloxy)chroman-4-one (isoform MAO-B, at pH 8.0 and 37°C); Homo sapiens [Sun 2013]
- 0.00042 mM for 1-(2-naphthyl)-2-aminopropane (MAO-A); Rattus norvegicus [Vilches-Herrera 2009]
- 0.00042 mM for N-2-phenylethyl-1H-pyrrole-2-carboxamide (pH 7.4, 38°C); Bos taurus [La Regina 2007]
- 0.00042 mM for pheniprazine (without KCN); Rattus norvegicus [Ramadan 2007]
- 0.00043 mM for 1-methyl-2-[(E)-2-[4-(trifluoromethyl)phenyl]vinyl]-1H-benzimidazole; Papio hamadryas [van den Berg 2007]
- 0.00043 mM for 3-chlorobenzoic acid 2-oxo-2,3-dihydro-benzofuran-5-yl ester (pH 7.4, 37°C, MAO-B); Homo sapiens [Prins 2010]
- 0.00043 mM for 8-(benzyloxy)-1,3,7-trimethyl-3,7-dihydro-1H-purine-2,6-dione (pH not specified in the publication, temperature not specified in the publication, MAO-B); Homo sapiens [Strydom 2010]
- 0.000437 mM for (E)-3-(4-methoxybenzylidene)-7-(9-(1,2,3,4-tetrahydroacridin-9-ylamino)hexyloxy)chroman-4-one (isoform MAO-B, at pH 8.0 and 37°C); Homo sapiens [Sun 2013]
- 0.00044 mM for N-methyl,N-(propargyl),N-(1-methylpyrrol-2-ylmethyl)-amine (pH 7.4, 38°C); Bos taurus [La Regina 2007]
- 0.00045 mM for (6-ethoxy-2-naphthyl)-2-aminopropane (MAO-A); Rattus norvegicus [Vilches-Herrera 2009]
- 0.00045 mM for pheniprazine (without KCN); Bos taurus [Ramadan 2007]
- 0.00045 mM for safinamide (25°C, pH 7.5); Homo sapiens [Binda 2007]
- 0.000453 mM for (4Z)-1-benzyl-4-[(2E)-[(4-nitrophenyl)methylidene]hydrazinylidene]-3,4-dihydro-2lambda6,1-benzothiazine-2,2(1H)-dione (pH and temperature not specified in the publication); Homo sapiens [Ahmad 2018]
- 0.00046 mM for 2-(4'-butoxyphenyl)thiomorpholin-5-one (pH 7.4, 37°C, MAO-B); Homo sapiens [Luehr 2010]
- 0.00049 mM for ZnSO4 (monoamine oxidase A); Macaca fuscata [Egashira 2003]
- 0.0005 mM for (6-methylthio-2-naphthyl)isopropylamine (MAO-A); Rattus norvegicus [Vilches-Herrera 2009]
- 0.0005 mM for safinamide (wild type isoform MAO B, at 25°C in 50 mM phosphate buffer (pH 7.5)); Homo sapiens [Milczek 2011]
- 0.000518 mM for (E)-3-(4-methoxybenzylidene)-7-(8-(1,2,3,4-tetrahydroacridin-9-ylamino)hexyloxy)chroman-4-one (isoform MAO-B, at pH 8.0 and 37°C); Homo sapiens [Sun 2013]
- 0.00052 mM for (E)-cinnamic acid 2-oxo-2,3-dihydro-benzofuran-5-yl ester (pH 7.4, 37°C, MAO-B); Homo sapiens [Prins 2010]
- 0.0005343 mM for (4Z)-1-benzyl-4-[(2E)-[(2-chlorophenyl)methylidene]hydrazinylidene]-3,4-dihydro-2lambda6,1-benzothiazine-2,2(1H)-dione (pH and temperature not specified in the publication); Homo sapiens [Ahmad 2018]
- 0.00056 mM for (E)-5-(3-fluorostyryl)isatin (inhibition of MAO-B); Homo sapiens [Van der Walt 2009]
- 0.00059 mM for 8-(benzyloxy)-1,3,7-trimethyl-3,7-dihydro-1H-purine-2,6-dione (pH not specified in the publication, temperature not specified in the publication, MAO-A); Homo sapiens [Strydom 2010]
- 0.0006 mM for (E)-6-styrylisatin (inhibition of MAO-B); Homo sapiens [Van der Walt 2009]
- 0.0006 mM for N-benzyl,N-methyl-1H-pyrrole-2-carboxamide (pH 7.4, 38°C); Bos taurus [La Regina 2007]
- 0.000613 mM for (4Z)-1-benzyl-4-[(2E)-[(4-methylphenyl)methylidene]hydrazinylidene]-3,4-dihydro-2lambda6,1-benzothiazine-2,2(1H)-dione (pH and temperature not specified in the publication); Homo sapiens [Ahmad 2018]
- 0.00062 mM for N-(propargyl),N-(pyrrol-2-ylmethyl)amine (pH 7.4, 38°C); Bos taurus [La Regina 2007]
- 0.00067 mM for 6-nitroindazole (pH 7.4, 37°C, MAO-B); Homo sapiens [BRENDA reference 712076]
- 0.00068 mM for (6-propoxy-2-naphthyl)-2-aminopropane (MAO-A); Rattus norvegicus [Vilches-Herrera 2009]
- 0.0007 mM for 1,4-diphenyl-2-butene (monoamine oxidase B); Homo sapiens [Hubalek 2005]
- 0.0007 mM for N-(3-phenylpropyl)-1H-pyrrole-2-carboxamide (pH 7.4, 38°C); Bos taurus [La Regina 2007]
- 0.0007 mM for N-methyl,N-(2-phenylethyl),N-(pyrrol-2-ylmethyl)amine (pH 7.4, 38°C); Bos taurus [La Regina 2007]
- 0.00071 mM for 1-(4-benzyloxyphenyl)-2-aminopropane (MAO-B); Rattus norvegicus [Vilches-Herrera 2009]
- 0.000716 mM for (4Z)-1-benzyl-4-[(2E)-[(2-nitrophenyl)methylidene]hydrazinylidene]-3,4-dihydro-2lambda6,1-benzothiazine-2,2(1H)-dione (pH and temperature not specified in the publication); Homo sapiens [Ahmad 2018]
- 0.0007371 mM for (4Z)-1-benzyl-4-[(2E)-[(4-hydroxy-3-methoxyphenyl)methylidene]hydrazinylidene]-3,4-dihydro-2lambda6,1-benzothiazine-2,2(1H)-dione (pH and temperature not specified in the publication); Homo sapiens [Ahmad 2018]
- 0.00075 mM for Harmane (at pH 7.5 and 25°C); Rattus norvegicus [Wang 2011]
- 0.00075 mM for pheniprazine (in presence of 0.005 mM KCN); Rattus norvegicus [Ramadan 2007]
- 0.00077 mM for pirlindole mesylate (at pH 7.5 and 25°C); Rattus norvegicus [Wang 2011]
- 0.00078 mM for (E)-5-styrylisatin (inhibition of MAO-A); Homo sapiens [Van der Walt 2009]
- 0.00083 mM for N-propargyl,N-methyl-1-methyl-1H-pyrrole-2-carboxamide (pH 7.4, 38°C); Bos taurus [La Regina 2007]
- 0.00092 mM for 8-[(3-methoxybenzyl)oxy]-1,3,7-trimethyl-3,7-dihydro-1H-purine-2,6-dione (pH not specified in the publication, temperature not specified in the publication, MAO-B); Papio anubis [Strydom 2010]
- 0.00095 mM for pheniprazine (in presence of 0.0035 mM KCN); Rattus norvegicus [Ramadan 2007]
- 0.000951 mM for (4Z)-1-benzyl-4-[(2E)-[(4-hydroxyphenyl)methylidene]hydrazinylidene]-3,4-dihydro-2lambda6,1-benzothiazine-2,2(1H)-dione (pH and temperature not specified in the publication); Homo sapiens [Ahmad 2018]
- 0.00097 mM for selegiline (pH 7.4, 38°C); Bos taurus [La Regina 2007]
- 0.00098 mM for 2-(4'-propoxyphenyl)thiomorpholine oxalate (pH 7.5, 25°C, MAO-B); Rattus norvegicus [Luehr 2010]
- 0.001 mM for (E)-3-chlorocinnamic acid 2-oxo-2,3-dihydro-benzofuran-5-yl ester (pH 7.4, 37°C, MAO-A); Homo sapiens [Prins 2010]
- 0.001 mM for 1,4-diphenyl-1,3-butadiene (mutant enzyme I199A, at 25°C in 50 mM phosphate buffer (pH 7.5)); Homo sapiens [Milczek 2011]
- 0.001 mM for 5-(4-chlorophenyl)-3-(4-fluorophenyl)-4,5-dihydro-1H-pyrazole-1-carbothioamide (pH 7.4, 38°C, MAO-B); Bos taurus [Chimenti 2005]
- 0.00101 mM for methylene blue (wild type isoform MAO B, at 25°C in 50 mM phosphate buffer (pH 7.5)); Homo sapiens [Milczek 2011]
- 0.00103 mM for (E)-3-(4-(dimethylamino)benzylidene)-7-(6-(1,2,3,4-tetrahydroacridin-9-ylamino)hexyloxy)chroman-4-one (isoform MAO-B, at pH 8.0 and 37°C); Homo sapiens [Sun 2013]
- 0.00106 mM for (3E)-7-hydroxy-3-[(4-methoxyphenyl)methylidene]-2,3-dihydro-4H-1-benzopyran-4-one (isoform MAO-B, at pH 8.0 and 37°C); Homo sapiens [Sun 2013]
- 0.001063 mM for (4Z)-1-benzyl-4-[(2E)-(1-phenylethylidene)hydrazinylidene]-3,4-dihydro-2lambda6,1-benzothiazine-2,2(1H)-dione (pH and temperature not specified in the publication); Homo sapiens [Ahmad 2018]
- 0.00109 mM for (E)-3-(4-fluorobenzylidene)-7-(6-(1,2,3,4-tetrahydroacridin-9-ylamino)hexyloxy)chroman-4-one (isoform MAO-B, at pH 8.0 and 37°C); Homo sapiens [Sun 2013]
- 0.0011 mM for (E)-5-styrylisatin (inhibition of MAO-B mutant I199A); Homo sapiens [Van der Walt 2009]
- 0.0011 mM for 8-(3-chlorostyryl)caffeine (monoamine oxidase B); Rattus norvegicus [Hubalek 2005]
- 0.0011 mM for 8-[(3-methoxybenzyl)oxy]-1,3,7-trimethyl-3,7-dihydro-1H-purine-2,6-dione (pH not specified in the publication, temperature not specified in the publication, MAO-B); Homo sapiens [Strydom 2010]
- 0.0011 mM for mofegiline (MAO A); Homo sapiens [Milczek 2008]

References:
[Herraiz 2005] Herraiz, T.; Chaparro, C. Human monoamine oxidase is inhibited by tobacco smoke: beta-carboline alkaloids act as potent and reversible inhibitors (2005), Biochem. Biophys. Res. Commun., 326, 378-386.
[Egashira 2003] Egashira, T.; Takayama, F.; Sakai, K. Inhibition by Zn2+ of A-form monoamine oxidase in monkey brain mitochondria (2003), J. Pharm. Sci., 91, 239-245.
[Nakagawasai 2004] Nakagawasai, O.; Arai, Y.; Satoh, S.e.; Satoh, N.; Neda, M.; Hozumi, M.; Oka, R.; Hiraga, H.; Tadano, T. Monoamine oxidase and head-twitch response in mice. Mechanisms of alpha-methylated substrate derivatives (2004), Neurotoxicology, 25, 223-232.
[Jones 2005] Jones, T.Z.; Fleming, P.; Eyermann, C.J.; Gravestock, M.B.; Ramsay, R.R. Orientation of oxazolidinones in the active site of monoamine oxidase (2005), Biochem. Pharmacol., 70, 407-416.
[Vintem 2005] Vintem, A.P.; Price, N.T.; Silverman, R.B.; Ramsay, R.R. Mutation of surface cysteine 374 to alanine in monoamine oxidase A alters substrate turnover and inactivation by cyclopropylamines (2005), Bioorg. Med. Chem., 13, 3487-3495.
[Vlok 2006] Vlok, N.; Malan, S.F.; Castagnoli, N.; Bergh, J.J.; Petzer, J.P. Inhibition of monoamine oxidase B by analogues of the adenosine A2A receptor antagonist (E)-8-(3-chlorostyryl)caffeine (CSC) (2006), Bioorg. Med. Chem., 14, 3512-3521.
[Hubalek 2005] Hubalek, F.; Binda, C.; Khalil, A.; Li, M.; Mattevi, A.; Castagnoli, N.; Edmondson, D.E. Demonstration of isoleucine 199 as a structural determinant for the selective inhibition of human monoamine oxidase B by specific reversible inhibitors (2005), J. Biol. Chem., 280, 15761-15766.
[Chimenti 2005] Chimenti, F.; Maccioni, E.; Secci, D.; Bolasco, A.; Chimenti, P.; Granese, A.; Befani, O.; Turini, P.; Alcaro, S.; Ortuso, F.; Cirilli, R.; La Torre, F.; Cardia, M.C.; Distinto, S. Synthesis, molecular modeling studies, and selective inhibitory activity against monoamine oxidase of 1-thiocarbamoyl-3,5-diaryl-4,5-dihydro-(1H)-pyrazole derivatives (2005), J. Med. Chem., 48, 7113-7122.
[van den Berg 2007] van den Berg, D.; Zoellner, K.R.; Ogunrombi, M.O.; Malan, S.F.; TerreBlanche, G.; Castagnoli, N.; Bergh, J.J.; Petzer, J.P. Inhibition of monoamine oxidase B by selected benzimidazole and caffeine analogues (2007), Bioorg. Med. Chem., 15, 3692-3702.
[Binda 2007] Binda, C.; Wang, J.; Pisani, L.; Caccia, C.; Carotti, A.; Salvati, P.; Edmondson, D.E.; Mattevi, A. Structures of human monoamine oxidase B complexes with selective noncovalent inhibitors: safinamide and coumarin analogs (2007), J. Med. Chem., 50, 5848-5852.
[La Regina 2007] La Regina, G.; Silvestri, R.; Artico, M.; Lavecchia, A.; Novellino, E.; Befani, O.; Turini, P.; Agostinelli, E. New pyrrole inhibitors of monoamine oxidase: synthesis, biological evaluation, and structural determinants of MAO-A and MAO-B selectivity (2007), J. Med. Chem., 50, 922-931.
[Cruz 2007] Cruz, F.; Edmondson, D.E. Kinetic properties of recombinant MAO-A on incorporation into phospholipid nanodisks (2007), J. Neural Transm., 114, 699-702.
[Ramadan 2007] Ramadan, Z.B.; Wrang, M.L.; Tipton, K.F. Species differences in the selective inhibition of monoamine oxidase (1-methyl-2-phenylethyl)hydrazine and its potentiation by cyanide (2007), Neurochem. Res., 32, 1783-1790.
[Osman 2008] Osman, M.Y.; Osman, H.M. Inhibitory effect of acetylcholine on monoamine oxidase A and B activity in different parts of rat brain (2008), Arzneimittelforschung, 58, 493-496.
[Upadhyay 2009] Upadhyay, A.K.; Edmondson, D.E. Development of spin-labeled pargyline analogues as specific inhibitors of human monoamine oxidases A and B (2009), Biochemistry, 48, 3928-3935.
[Van der Walt 2009] Van der Walt, E.M.; Milczek, E.M.; Malan, S.F.; Edmondson, D.E.; Castagnoli, N.; Bergh, J.J.; Petzer, J.P. Inhibition of monoamine oxidase by (E)-styrylisatin analogues (2009), Bioorg. Med. Chem. Lett., 19, 2509-2513.
[Vilches-Herrera 2009] Vilches-Herrera, M.; Miranda-Sepulveda, J.; Rebolledo-Fuentes, M.; Fierro, A.; Luehr, S.; Iturriaga-Vasquez, P.; Cassels, B.K.; Reyes-Parada, M. Naphthylisopropylamine and N-benzylamphetamine derivatives as monoamine oxidase inhibitors (2009), Bioorg. Med. Chem., 17, 2452-2460.
[Prins 2009] Prins, L.H.; Petzer, J.P.; Malan, S.F. Synthesis and in vitro evaluation of pteridine analogues as monoamine oxidase B and nitric oxide synthase inhibitors (2009), Bioorg. Med. Chem., 17, 7523-7530.
[Milczek 2008] Milczek, E.M.; Bonivento, D.; Binda, C.; Mattevi, A.; McDonald, I.A.; Edmondson, D.E. Structural and mechanistic studies of mofegiline inhibition of recombinant human monoamine oxidase B (2008), J. Med. Chem., 51, 8019-8026.
[Petzer 2009] Petzer, J.P.; Castagnoli, N.; Schwarzschild, M.A.; Chen, J.F.; Van der Schyf, C.J. Dual-target-directed drugs that block monoamine oxidase B and adenosine A(2A) receptors for Parkinsons disease (2009), Neurotherapeutics, 6, 141-151.
[Strydom 2010] Strydom, B.; Malan, S.F.; Castagnoli, N.; Bergh, J.J.; Petzer, J.P. Inhibition of monoamine oxidase by 8-benzyloxycaffeine analogues (2010), Bioorg. Med. Chem., 18, 1018-1028.
[Luehr 2010] Luehr, S.; Vilches-Herrera, M.; Fierro, A.; Ramsay, R.R.; Edmondson, D.E.; Reyes-Parada, M.; Cassels, B.K.; Iturriaga-Vasquez, P. 2-Arylthiomorpholine derivatives as potent and selective monoamine oxidase B inhibitors (2010), Bioorg. Med. Chem., 18, 1388-1395.
[Yagodina 2009] Yagodina, O. Enzymological characteristic of monoamine oxidase from the visual ganglia of the Pacific squid Todarodes pacificus (2009), Dokl. Biochem. Biophys., 428, 284-287.
[Prins 2010] Prins, L.H.; Petzer, J.P.; Malan, S.F. Inhibition of monoamine oxidase by indole and benzofuran derivatives (2010), Eur. J. Med. Chem., 45, 4458-4466.
[BRENDA reference 712076] BRENDA reference 712076 
[Ramsay 2011] Ramsay, R.R.; Olivieri, A.; Holt, A. An improved approach to steady-state analysis of monoamine oxidases (2011), J. Neural Transm., 118, 1003-1019.
[Wang 2011] Wang, J.; Edmondson, D.E. 2H kinetic isotope effects and pH dependence of catalysis as mechanistic probes of rat monoamine oxidase A: comparisons with the human enzyme (2011), Biochemistry, 50, 7710-7717.
[Aldeco 2011] Aldeco, M.; Arslan, B.K.; Edmondson, D.E. Catalytic and inhibitor binding properties of zebrafish monoamine oxidase (zMAO): comparisons with human MAO A and MAO B (2011), Comp. Biochem. Physiol. B, 159, 78-83.
[Milczek 2011] Milczek, E.M.; Binda, C.; Rovida, S.; Mattevi, A.; Edmondson, D.E. The gating residues Ile199 and Tyr326 in human monoamine oxidase B function in substrate and inhibitor recognition (2011), FEBS J., 278, 4860-4869.
[Mathew 2015] Mathew, B.; Mathew, G.E.; Ucar, G.; Baysal, I.; Suresh, J.; Vilapurathu, J.K.; Prakasan, A.; Suresh, J.K.; Thomas, A. Development of fluorinated methoxylated chalcones as selective monoamine oxidase-B inhibitors Synthesis, biochemistry and molecular docking studies (2015), Bioorg. Chem., 62, 22-29 .
[Sun 2013] Sun, Y.; Chen, J.; Chen, X.; Huang, L.; Li, X. Inhibition of cholinesterase and monoamine oxidase-B activity by tacrine-homoisoflavonoid hybrids (2013), Bioorg. Med. Chem., 21, 7406-7417 .
[Bonaiuto 2013] Bonaiuto, E.; Milelli, A.; Cozza, G.; Tumiatti, V.; Marchetti, C.; Agostinelli, E.; Fimognari, C.; Hrelia, P.; Minarini, A.; Di Paolo, M.L. Novel polyamine analogues from substrates towards potential inhibitors of monoamine oxidases (2013), Eur. J. Med. Chem., 70, 88-101 .
[Ahmad 2018] Ahmad, S.; Zaib, S.; Jalil, S.; Shafiq, M.; Ahmad, M.; Sultan, S.; Iqbal, M.; Aslam, S.; Iqbal, J. Synthesis, characterization, monoamine oxidase inhibition, molecular docking and dynamic simulations of novel 2,1-benzothiazine-2,2-dioxide derivatives (2018), Bioorg. Chem., 80, 498-510 .
[Reis 2018] Reis, J.; Manzella, N.; Cagide, F.; Mialet-Perez, J.; Uriarte, E.; Parini, A.; Borges, F.; Binda, C. Tight-binding inhibition of human monoamine oxidase B by chromone analogs a kinetic, crystallographic, and biological analysis (2018), J. Med. Chem., 61, 4203-4212 .
[Ramsay 2018] Ramsay, R.; Albreht, A. Kinetics, mechanism, and inhibition of monoamine oxidase (2018), J. Neural Transm., 125, 1659-1683 .